Reactive oxygen species (ROS) removal and effects
Role of Glutathione in Cancer: From Mechanisms to Therapies. Luke Kennedy, et al. Biomolecules. 2020 Oct;10(10):1429. PMC7600400, F2

Reactive oxygen species (ROS) removal and effects. NADPH levels are crucial in ROS removal mechanisms and is produced through the pentose phosphate pathway (PPP), isocitrate dehydrogenase (IDH), malic enzyme (ME), nicotinamide nucleotide transhydrogenase (NNT), and one-carbon reactions (e.g., tetrahydrofolate metabolism). NADPH reduces oxidized forms of thioredoxin (TRX) and glutathione (GSSG), and these reduced forms (shown in red) then activate peroxiredoxin (PRX) and glutathione peroxidase (GPX) so that they can reduce H2O2 to water (H2O). ROS (mainly H2O2) and RNS (e.g., nitric oxide) can cause the oxidative modification of protein cysteine thiol residues, most of which are reversible, and serve to protect them from oxidative damage, and to modify protein activity. Refer to text for details.

Candidate Homo sapiens genes, from OCR of the figure and alias matching: NNT, PRX, SOD1, SOD2
